L-histidine degradation into L-glutamate in Burkholderia cenocepacia (strain ATCC BAA-245 / DSM 16553 / LMG 16656 / NCTC 13227 / J2315 / CF5610) (Burkholderia cepacia (strain J2315))

Class: Amino-acid degradation

Sub-pathway: N-formimidoyl-L-glutamate from L-histidine
Step 1 of 3: Histidine ammonia-lyase, gene hutH (BceJ2315_22080), UniProt B4EDX5, EC 4.3.1.3
  L-histidine = trans-urocanate + NH4(+) [RHEA:21232]
  Location: Cytoplasm
  Evidence for the pathway: by sequence model
Step 3 of 3: Imidazolonepropionase, gene hutI (BceJ2315_22040), UniProt B4EDX1, EC 3.5.2.7
  4-imidazolone-5-propanoate + H2O = N-formimidoyl-L-glutamate [RHEA:23660]
  Cofactors: Zn(2+), Fe(3+)
  Location: Cytoplasm
  Function: Catalyzes the hydrolytic cleavage of the carbon-nitrogen bond in imidazolone-5-propanoate to yield N-formimidoyl-L-glutamate. It is the third step in the universal histidine degradation pathway.
  Evidence for the pathway: by sequence model
